# (+)-endo-beta-bergamotene synthase [(2Z,6Z)-farnesyl diphosphate cyclizing]
EC 4.2.3.53
Class: Lyases > Carbon-oxygen lyases > Acting on phosphates
Systematic name: (2Z,6Z)-farnesyl diphosphate lyase (cyclizing; (+)-endo-beta-bergamotene-forming)
Also called: SBS (ambiguous)

Reaction:
(2Z,6Z)-farnesyl diphosphate = (+)-endo-beta-bergamotene + diphosphate

Reactions in KEGG:
2-cis,6-cis-Farnesyl diphosphate <=> (+)-endo-beta-Bergamotene + Diphosphate (R09609)

Substrates:
(2Z,6Z)-farnesyl diphosphate

Products:
(+)-endo-beta-bergamotene; diphosphate

Comment:
The enzyme synthesizes a mixture of sesquiterpenoids from (2Z,6Z)-farnesyl diphosphate. Following dephosphorylation of (2Z,6Z)-farnesyl diphosphate, the (2Z,6Z)-farnesyl carbocation is converted to either the (6R)- or the (6S)-bisabolyl cations depending on the stereochemistry of the 6,1 closure. The (6R)-bisabolyl cation will then lead to the formation of (+)-alpha-santalene (see EC 4.2.3.50), while the (6S)-bisabolyl cation will give rise to (-)-endo-alpha-bergamotene (see EC 4.2.3.54), as well as (+)-endo-beta-bergamotene. Small amounts of (-)-epi-beta-santalene are also formed from the (6R)-bisabolyl cation and small amounts of (-)-exo-alpha-bergamotene are formed from the (6S)-bisabolyl cation [1].

Orthologs:
santalene and bergamotene synthase (SBS, K15798)

History:
EC 4.2.3.53 created 2010

References:
Sallaud C et al. A novel pathway for sesquiterpene biosynthesis from Z,Z-farnesyl pyrophosphate in the wild tomato Solanum habrochaites. Plant Cell 21:301-17 (2009) PMID:19155349
